Protein complexes predicted from mass spectrometry experiments, hu.MAP 3.0, confidence level 6 of 6 (1 is the highest)
Organism: Homo sapiens
Each line gives the genes, then the name.

KLRG2, EPHB1 -> Complex 14929.1
HIKESHI, NT5C, NT5M, RAB23 -> Complex 14930.1
VWC2L, ERI3, STAT6, NR1I3, NCOA1, FAM131B, SPX -> Complex 14931.1
PLPBP, GLB1L3, OXNAD1 -> Complex 14932.1
IL33, MB, USP38, GALM, CFAP263 -> Complex 14933.1
RASSF9, GSTM1, GSTM3, UCP1, GSTM2, GSTM5, GSTM4, ARFGAP1, PPP1R13B -> Complex 14934.1
SNAPC4, ZNF318, NCAPH2, DUS3L, SAMD11, CEP164 -> Complex 14935.1
KIR2DL1, KIR2DL2, KIR3DL1, ST3GAL3, FAM114A1 -> Complex 14936.1
PRKCQ, TNS3, CECR2, DEF6, TNRC6C -> Complex 14937.1
CRYAB, NYNRIN -> Complex 14938.1
HOXC6, FHL3, RAPGEF5 -> Complex 14939.1
TSPAN11, ULBP1 -> Complex 14940.1
ZPR1, FAM228A, RNF183 -> Complex 14941.1
GCH1, SIX1, DCDC2 -> Complex 14942.1
SYS1, FAIM -> Complex 14943.1
FKBP1A, TP53I3, FAM149B1, TBC1D32 -> Complex 14944.1
ACACB, ACACA, OR52H1, THRSP, MID1IP1 -> Complex 14945.1
WNT7A, SELENOF, INHA, WNT2, CALR, PDIA3, WNT5A, WNT7B, ICAM4, PDIA6, LYPD6B, JMJD8, IL25, UGGT1, WNT16 -> Complex 14946.1
INHBA, BDKRB2, GINM1 -> Complex 14947.1
CAMK2B, PMFBP1, CAMK2A -> Complex 14948.1
FAM171A1, FAM171B, UNC5B -> Complex 14949.1
CHIC1, KIFBP, KIF15, STARD9 -> Complex 14950.1
C11orf24, VAT1L -> Complex 14951.1
CLCN4, CLCN5, ABCC2, TMEM9B -> Complex 14952.1
RPS6KB1, JAK3, MAP4K2, DELE1, MASTL, EIF2AK1, PLCE1 -> Complex 14953.1
IRS1, Q8WX39, FGFBP2, FKBP7 -> Complex 14954.1
HTR3B, CHRNE, UGT3A2 -> Complex 14955.1
SLC2A3, WDR73, SLC2A14 -> Complex 14956.1
TAF4, TAF1, TAF6, GTF2A1, TAF10, TAF5, TAF13, TAF11, TAF7, TAF12, TAF9, TAF7L, TAF3, TAF2, TAF8, TAF4B, SPATA25, LMAN1L, TAF9B -> Complex 14957.1
ACP5, TENT5B, COA7, BKGD, ALDH8A1 -> Complex 14958.1
MPPED1, PHKG2, PHKA2, PHKA1, PHKG1, SLC35G1, CTCFL, PHKB, UPRT, UCK1, UCKL1, ARL5A -> Complex 14959.1
CNTNAP1, NDP, CTBS -> Complex 14960.1
CD58, ABHD12B, FUT9 -> Complex 14961.1
FGFR2, UBE4A, IP6K1, UBXN4, TMEM134 -> Complex 14962.1
YJEFN3, ZBTB16, EID2, EID2B, PHAF1, BCAS3, MAGEE1, BCL2L10 -> Complex 14963.1
FAM171A2, PHLPP1, SELE, TSPAN7, EFNB2, DIP2A, PKN3, HAVCR2, RADIL, DIP2B -> Complex 14964.1
RTKN2, ASAP3, ASAP1 -> Complex 14965.1
CYP3A4, CYP3A5, CYP3A7, CYSTM1 -> Complex 14966.1
CCDC184, KIF6, HEATR5A, GCC1, C21orf91, FEZ2, SCOC, TBC1D30, WNT6 -> Complex 14967.1
TP53I13, ANKRD10, CHRNA9 -> Complex 14968.1
